Organism: Streptococcus agalactiae serotype Ia (strain ATCC 27591 / A909 / CDC SS700)

Sub-pathway: carbamoyl phosphate from bicarbonate
Step 1 of 1: Carbamoyl phosphate synthase large chain, gene carB (SAK_1132), UniProt Q3K150, EC 6.3.4.16, 6.3.5.5
  hydrogencarbonate + L-glutamine + 2 ATP + H2O = carbamoyl phosphate + L-glutamate + 2 ADP + phosphate + 2 H(+) [RHEA:18633]
  hydrogencarbonate + NH4(+) + 2 ATP = carbamoyl phosphate + 2 ADP + phosphate + 2 H(+) [RHEA:18029]
  Cofactors: Mg(2+), Mn(2+)
  Function: Large subunit of the glutamine-dependent carbamoyl phosphate synthetase (CPSase). CPSase catalyzes the formation of carbamoyl phosphate from the ammonia moiety of glutamine, carbonate, and phosphate donated by ATP, constituting the first step of 2 biosynthetic pathways, one leading to arginine and/or urea and the other to pyrimidine nucleotides. The large subunit (synthetase) binds the substrates ammonia (free or transferred from glutamine from the small subunit), hydrogencarbonate and ATP and carries out an ATP-coupled ligase reaction, activating hydrogencarbonate by forming carboxy phosphate which reacts with ammonia to form carbamoyl phosphate.
  Evidence for the pathway: by sequence model

Sub-pathway: L-arginine from L-ornithine and carbamoyl phosphate
Step 2 of 3: Argininosuccinate synthase, gene argG (SAK_0176), UniProt Q3K3Q4, EC 6.3.4.5
  L-citrulline + L-aspartate + ATP = 2-(N(omega)-L-arginino)succinate + AMP + diphosphate + H(+) [RHEA:10932]
  Location: Cytoplasm
  Evidence for the pathway: by sequence model
Step 3 of 3: Argininosuccinate lyase, gene argH (SAK_0177), UniProt Q3K3Q3, EC 4.3.2.1
  2-(N(omega)-L-arginino)succinate = fumarate + L-arginine [RHEA:24020]
  Location: Cytoplasm
  Evidence for the pathway: by sequence model

Pathway: L-arginine biosynthesis (amino-acid biosynthesis) in Streptococcus agalactiae serotype Ia (strain ATCC 27591 / A909 / CDC SS700).
